Adamts16 (MGI:MGI:2429637)
Organism: Mus musculus
Type: Gene Ontology causal activity model

Annotated activities:
- Adamts16 acts causally upstream of or within branching involved in ureteric bud morphogenesis (occurs in metanephros) [mutant phenotype: PMID 23661704]